MNXR111853: R08301

Reaction: 4-hydroxy-2,6-dimethylaniline = 2,6-dimethylaniline
Not balanced or not checked.

The same reaction in each source database:
- KEGG R08301: 2,6-Dimethylaniline <=> 4-Hydroxy-2,6-dimethylaniline
- ModelSEED rxn11829 (R08301): 2,6-DMA = 3,5-Dimethyl-4-aminophenol
